Reaction catalysed:
- L-seryl-[rhodopsin] + ATP = O-phospho-L-seryl-[rhodopsin] + ADP + H(+)
- L-threonyl-[rhodopsin] + ATP = O-phospho-L-threonyl-[rhodopsin] + ADP + H(+)
Rhea reactions: L-seryl-[rhodopsin] + ATP = O-phospho-L-seryl-[rhodopsin] + ADP + H(+) (RHEA:23356); L-threonyl-[rhodopsin] + ATP = O-phospho-L-threonyl-[rhodopsin] + ADP + H(+) (RHEA:56552)

Swiss-Prot proteins (12 in 8 organisms):
- Bos taurus (Bovine): GRK1 (P28327), GRK7 (Q8WMV0)
- Danio rerio (Zebrafish) (Brachydanio rerio): grk7a (Q49HM9), grk7b (Q1XHL7)
- Homo sapiens (Human): GRK1 (Q15835), GRK7 (Q8WTQ7)
- Ictidomys tridecemlineatus (Thirteen-lined ground squirrel) (Spermophilus tridecemlineatus): GRK7 (Q9Z2G7)
- Mus musculus (Mouse): Grk1 (Q9WVL4)
- Rattus norvegicus (Rat): Grk1 (Q63651)
- Sus scrofa (Pig): GRK7 (Q8WP15)
- Xenopus laevis (African clawed frog): grk7-a (B6CZ17), grk7-b (B6CZ18)

This is EC 2.7.11.14, rhodopsin kinase.
Other names: cone opsin kinase; GPCR kinase 1; G-protein-coupled receptor kinase 1; opsin kinase; opsin kinase (phosphorylating); rhodopsin kinase (phosphorylating); RK
Class: Transferases (EC 2.-.-.-) > Transferring phosphorus-containing groups (EC 2.7.-.-) > Protein-serine/threonine kinases (EC 2.7.11.-)
Comments:
- Acts on the bleached or activated form of rhodopsin.
- Also phosphorylates the beta-adrenergic receptor, but more slowly.
- Does not act on casein, histones or phosphovitin.
- Inhibited by Zn(2+) and digitonin (cf. EC 2.7.11.15 and EC 2.7.11.16).
- Formerly EC 2.7.1.97 and EC 2.7.1.125.
